Organism: Rattus norvegicus
Source: CORUM 5.0

Subunits:
Cltc
Sclt1
Scn10a

Complex: Clathrin-CAP-1A-Na(v)1.8 channel complex